Reaction: a complement C5 alpha chain (MNXM11152) = a complement C5 alpha' chain (MNXM11153) + C5a anaphylatoxin (MNXM8880)
Not balanced or not checked.
Compounds:
- a complement C5 alpha chain (MNXM11152; metacycM:Complement-5-alpha)
- a complement C5 alpha' chain (MNXM11153; metacycM:Complement-5-alpha-prime)
- C5a anaphylatoxin (MNXM8880; chebi:80542)

The same reaction in each source database:
- ModelSEED: Complement-5-alpha = Complement-5-alpha-prime + MONOMER-12980

Names: complement C3 convertase; 3.4.21.43-RXN.c; C3 convertase; C42; C423; C4b,2a; C4b,2a,3b; C5 convertase; classical-complement-pathway C3/C5 convertase; complement C.hivin.4.hivin2
EC numbers: 3.4.21.43 (classical-complement-pathway C3/C5 convertase)
Source identifiers: ModelSEED rxn18095
MetaNetX MNXR174448
